Pathway figure: The virulence machinery comprising the most predominant facets
Paper: A sophisticated virulence repertoire and colistin resistance of Citrobacter freundii ST150 from a patient with sepsis admitted to ICU in a tertiary care hospital in Uganda, East Africa: Insight from genomic and molecular docking analyses. Reuben S. Maghembe, et al. Infect Genet Evol. 2024 Apr 27;120(NA). PMC11069293, F3
Automatic matches of the figure's words to Homo sapiens gene names (unchecked): AFF1, DOCK3, PEBP1, PKD1, MED1, PPBP, NT5E, ABCB6, APRT, MFAP1, LGR5, FES, IRF6, INPP5K, CPM

Caption: A schematic representation of the virulence machinery comprising the most predominant facets. The biosynthetic gene cluster and pathway of compound 5 and enterobactin (6) are shown below the cytoplasmic membrane (CPM). The gene TonB is flanked between EntF and EntD, suggesting its crucial role in export of both 5 and 6
